Reaction: 2-(9Z,12Z-octadecadienoyl)-sn-glycero-3-phosphocholine [side 1] + H(+) [side 2] + ADP [side 2] + phosphate [side 2] = 2-(9Z,12Z-octadecadienoyl)-sn-glycero-3-phosphocholine [side 2] + ATP [side 2] + H2O [side 2]
Mass and charge balanced. Transport between compartments.
Compounds:
- 2-(9Z,12Z-octadecadienoyl)-sn-glycero-3-phosphocholine (MNXM150585; chebi:76084), C26H50NO7P, charge 0, SMILES CCCCC/C=C\C/C=C\CCCCCCCC(=O)O[C@H](CO)COP(=O)([O-])OCC[N+](C)(C)C
- H(+) (MNXM1; mnx:PROTON), H, charge 1, SMILES [H+]
- ADP (MNXM40333; chebi:456216), C10H12N5O10P2, charge -3, SMILES NC1=NC=NC2=C1N=CN2[C@@H]1O[C@H](COP(=O)([O-])OP(=O)([O-])[O-])[C@@H](O)[C@H]1O
- phosphate (MNXM9; chebi:43474), HO4P, charge -2, SMILES [H]OP(=O)([O-])[O-]
- ATP (MNXM3; chebi:30616), C10H12N5O13P3, charge -4, SMILES NC1=NC=NC2=C1N=CN2[C@@H]1O[C@H](COP(=O)([O-])OP(=O)([O-])OP(=O)([O-])[O-])[C@@H](O)[C@H]1O
- H2O (WATER; mnx:WATER), H2O, charge 0, SMILES [H]O[H]

The same reaction in each source database:
- ModelSEED: H2O [inside] + ATP [inside] + 1-(9Z,12Z-octadecadienoyl)-sn-glycero-3-phosphocholine [inside] = ADP [inside] + Phosphate [inside] + H+ [inside] + 1-(9Z,12Z-octadecadienoyl)-sn-glycero-3-phosphocholine [outside]

Names: Mg2+-ATPase; 3.6.3.1-RXN.ce.metaexp.CPD-13454_CPD-13454; ATP phosphohydrolase (phospholipid-flipping); aminophospholipid-transporting ATPase; flippase; phospholipid-translocating ATPase
EC numbers: 3.6.3.1 (Transferred entry: 7.6.2.1)
Source identifiers: ModelSEED rxn18206
MetaNetX MNXR174533
